Relations of Homo sapiens SNORD114-5 in Comparative Toxicogenomics Database, through Pathway Commons

SNORD114-5 is affected by methylisothiazolinone [PMID 31629900].